Organism: Homo sapiens

Regulation collected from pathway and interaction resources:
1. PPARG (Peroxisome proliferator-activated receptor gamma) induces transcription of [this gene product] [ExTRI, NTNU.Curated; PMID 23275342]

Intercellular roles and location: intracellular, transmembrane

Target: TLCD3B
Identifier: Q71RH2
Protein name: Ceramide synthase